Curated chemical-gene interactions, Comparative Toxicogenomics Database
Organism: Homo sapiens

The compound binds to protein:
- PTGDS (PMID 26456343)

Compound: quercetin-3-O-rutinoside (MeSH C404204)
